Cadherin 6 Is a New RUNX2 Target in TGFB Signalling Pathway
Cadherin 6 Is a New RUNX2 Target in TGF-β Signalling Pathway. Valentina Sancisi, et al. PLoS One. 2013;8(9):e75489. PMC3772092, Figure 7

Schematic representation of the TGF-β dependent EMT program in thyroid cells. Malignant transformation of thyroid cells is accompanied by a constitutive activation of the TGF-β signaling pathway. TGF-β cascade controls the expression of a number of transcription factors (EMT-TF) including RUNX2 that alter the gene expression profile of the cells to activate the EMT program.

Candidate Homo sapiens genes, from OCR of the figure and alias matching: SNAI1, ID1, RUNX2, SNAI2, FN1, CDH16, VIM, TNC, CDH6, TF
